Sulfur amino acid biosynthesis
Organism: Saccharomyces cerevisiae. WikiPathways WP7.
Classified as: cysteine and methionine metabolic pathway

The synthesis of methionine and cysteine (among other sulfur-containing compounds) from sulfate, ATP, NADPH, and serine.

Interactions:
- SO4 + ATP -> APS + pyrophosphate (catalysed by MET3)
- APS + ATP -> PAPS + ADP (catalysed by MET14)
- PAPS + NADPH -> SO3 + adenosine-3',5'-bisphosphate (catalysed by MET16)
- SO3 + 3 NADPH -> H2S + (3 NADP, 3 H2O) (catalysed by (MET10, ECM17 (MET5)))
- H2S + O-acetyl-L-homoserine -> homocysteine + acetate (catalysed by MET17)
- homocysteine + L-serine => cystathionine + H2O (catalysed by CYS4)
- homocysteine + 5-methyltetrahydropteroyltri-L-glutamate -> L-methionine + tetrahydropteroyltri-L-glutamate (catalysed by MET6)
- cystathionine + H2O => homocysteine + (pyruvate, NH3) (catalysed by STR3)
- cystathionine + H2O -> L-cysteine + 2-oxobutanoate (catalysed by CYS3)
- L-cysteine + O-acetyl-L-homoserine -> cystathionine + acetate (catalysed by STR2)
- L-methionine + (H2O, ATP) -> S-adenosyl-L-methionine + (phosphate, pyrophosphate) (catalysed by (SAM1, SAM2))
- homoserine + acetyl-CoA -> O-acetyl-L-homoserine + Coenzyme A (catalysed by MET2)

Genes and proteins (14): STR2, STR3, CYS4, MET16, MET10, MET6, MET5, MET3, SAM1, MET14, MET17, MET2, SAM2, CYS3

Metabolites: APS, 3 NADP, PAPS, tetrahydropteroyltri-L-glutamate, pyruvate, H2S, 5-methyltetrahydropteroyltri-L-glutamate, H2O, O-acetyl-L-homoserine, SO3, 3 H2O, 2-oxobutanoate, SO4, NH3, S-adenosyl-L-methionine, Coenzyme A, ATP, homoserine, L-serine, L-methionine, NADPH, 3 NADPH, acetate, acetyl-CoA, adenosine-3',5'-bisphosphate, phosphate, pyrophosphate, L-cysteine, ADP, cystathionine, homocysteine

Notes on components:
- MET6: 5-methyltetrahydropteroyltriglutamate--homocysteine methyltransferase
References:
- Thomas D et al. (1997) Metabolism of sulfur amino acids in Saccharomyces cerevisiae. Microbiol Mol Biol Rev. PMID 9409150